Causal activity model. Organism: Mus musculus.

1. activity of Umod [mutant phenotype: PMID 17898038]
   is causally upstream of or within collecting duct development [mutant phenotype: PMID 17898038]

2. activity of Umod [mutant phenotype: PMID 17898038]
   is causally upstream of or within intracellular phosphate ion homeostasis [mutant phenotype: PMID 17898038]

3. activity of Umod [mutant phenotype: PMID 17898038]
   is causally upstream of or within intracellular sodium ion homeostasis [mutant phenotype: PMID 17898038]

4. activity of Umod [mutant phenotype: PMID 17898038]
   is causally upstream of or within intracellular chloride ion homeostasis [mutant phenotype: PMID 17898038]

5. activity of Umod [mutant phenotype: PMID 17898038]
   is causally upstream of or within intracellular calcium ion homeostasis [mutant phenotype: PMID 17898038]

6. activity of Spp1 [mutant phenotype: PMID 17898038]
   is causally upstream of or within intracellular calcium ion homeostasis [mutant phenotype: PMID 17898038]

7. activity of Spp1 [mutant phenotype: PMID 17898038]
   is causally upstream of or within urate biosynthetic process [mutant phenotype: PMID 17898038]

8. activity of Spp1 [mutant phenotype: PMID 17898038]
   is causally upstream of or within collecting duct development [mutant phenotype: PMID 17898038]

9. activity of Spp1 [mutant phenotype: PMID 17898038]
   is causally upstream of or within intracellular phosphate ion homeostasis [mutant phenotype: PMID 17898038]

10. activity of Spp1 [mutant phenotype: PMID 17898038]
   is causally upstream of or within intracellular sodium ion homeostasis [mutant phenotype: PMID 17898038]

11. activity of Spp1 [mutant phenotype: PMID 17898038]
   is causally upstream of or within intracellular chloride ion homeostasis [mutant phenotype: PMID 17898038]

Gene products: Spp1, Umod

Model: Mouse Umod PMID:17898038